A drug

Properties
* Formula: C17H24N2O2
* Exact mass: 288.1838
* Mol weight: 288.38

Efficacy
* Antiparkinsonian, Muscarinic acetylcholine receptor antagonist

Pathways of the targets
* Neuroactive ligand-receptor interaction (hsa04080)
* Cholinergic synapse (hsa04725)

Class
* Neuropsychiatric agent
* DG01491  Muscarinic cholinergic receptor antagonist
* DG01745  Anticholinergic antiparkinson agent

The drug described above: Phenglutarimide (INN)
KEGG drug D07301

Classification
* Anatomical Therapeutic Chemical (ATC) classification > N NERVOUS SYSTEM > N04 ANTI-PARKINSON DRUGS > N04A ANTICHOLINERGIC AGENTS > N04AA Tertiary amines > N04AA09 Phenglutarimide
* Drug groups > Neuropsychiatric agent > DG01491  Muscarinic cholinergic receptor antagonist > DG01745  Anticholinergic antiparkinson agent
* Target-based classification of drugs > G Protein-coupled receptors > Rhodopsin family > Acetylcholine (muscarinic) > CHRM

Comment
* ATC code: N04AA09

Cross-references
* CAS: 1156-05-4
* PubChem: 51091638
* LigandBox: D07301
* NIKKAJI: J7.288E
